microRNA: hsa-miR-570-3p
Species: Homo sapiens
Database: miRTarBase
Content: experimentally tested microRNA to target interactions; genes are those of the organism named

Repressed targets with strong evidence (5):
- FUT8 (fucosyltransferase 8): Luciferase reporter assay, Western blotting, Immunohistochemistry (IHC); PMID 32072011
- CD274 (CD274 molecule): Immunohistochemistry, Luciferase reporter assay, qRT-PCR (site 5'CCACUCAAUGCCUCAAUUUGUUUUCU3'); Luciferase reporter assay; PMID 22190470, 23430453
- HDAC1 (histone deacetylase 1): Luciferase reporter assay, Western blotting, qRT-PCR (site UUUAGAUUGGUUCUGUUUUUCGUACCU); PMID 36120375
- EYA3 (EYA transcriptional coactivator and phosphatase 3): Luciferase reporter assay, Western blotting, qRT-PCR; PMID 33710774
- KLF10 (KLF transcription factor 10): HITS-CLIP, luciferasereporterassay, westernblotting; PMID 32072011

Weak evidence from HITS-CLIP, PMID 19536157 (6):
SVOP, WDR33, SPDYE1, TGFBR2, DDHD1, BTD

Weak evidence from HITS-CLIP, PMID 23313552 (11):
- C1orf50 (chromosome 1 open reading frame 50)
- CD46 (CD46 molecule)
- CEMIP2 (cell migration inducing hyaluronidase 2)
- CRAMP1 (cramped chromatin regulator 1)
- FYTTD1 (forty-two-three domain containing 1)
- GPR157 (G protein-coupled receptor 157)
- IGF1R (insulin like growth factor 1 receptor)
- MRPS30 (mitochondrial ribosomal protein S30)
- SLC43A3 (solute carrier family 43 member 3)
- UBQLN1 (ubiquilin 1)
- ZNF99 (zinc finger protein 99)

Weak evidence from HITS-CLIP, PMID 23706177 (1):
- GDF6 (growth differentiation factor 6)

Weak evidence from HITS-CLIP, PMID 23824327 (28):
- ABL2 (ABL proto-oncogene 2, non-receptor tyrosine kinase)
- ATP6V1G3 (ATPase H+ transporting V1 subunit G3)
- CDH4 (cadherin 4)
- CDKN2AIP (CDKN2A interacting protein)
- DENND2C (DENN domain containing 2C)
- EPG5 (ectopic P-granules 5 autophagy tethering factor)
- HNRNPA2B1 (heterogeneous nuclear ribonucleoprotein A2/B1)
- IFIT3 (interferon induced protein with tetratricopeptide repeats 3)
- IFT38 (intraflagellar transport 38)
- LEMD2 (LEM domain nuclear envelope protein 2)
- MED28 (mediator complex subunit 28)
- MTA3 (metastasis associated 1 family member 3)
- MYADM (myeloid associated differentiation marker)
- PTGFR (prostaglandin F receptor)
- RBBP5 (RB binding protein 5, histone lysine methyltransferase complex subunit)
- RBMY1A1 (RNA binding motif protein Y-linked family 1 member A1)
- RBMY1B (RNA binding motif protein Y-linked family 1 member B)
- RBMY1D (RNA binding motif protein Y-linked family 1 member D)
- RBMY1E (RNA binding motif protein Y-linked family 1 member E)
- RBMY1F (RNA binding motif protein Y-linked family 1 member F)
- RBMY1J (RNA binding motif protein Y-linked family 1 member J)
- SLC5A8 (solute carrier family 5 member 8)
- SLIT1 (slit guidance ligand 1)
- SMARCC1 (SWI/SNF related BAF chromatin remodeling complex subunit C1)
- STRBP (spermatid perinuclear RNA binding protein)
- WSCD2 (WSC domain sialate O sulfotransferase 2)
- ZNF639 (zinc finger protein 639)
- ZNF736 (zinc finger protein 736)

Weak evidence from HITS-CLIP, PMID 27418678 (2):
- PTGES (prostaglandin E synthase)
- SETD5 (SET domain containing 5)

Weak evidence from PAR-CLIP, PMID 20371350 (10):
BAG4, MYO1C, KLHL15, CHSY1, PAGR1, TENT4B, OTUD1, ZBTB18, SRRM4, SCML2

Weak evidence from PAR-CLIP, PMID 21572407 (16):
ARHGAP18, ARK2N, BLOC1S6, CHD1, CPLANE1, DYNLL2, ESCO2, GRB10, HSPA1B, MBLAC2, SAR1A, SLC16A9, SMC5, TNKS2, TPM3, WARS2

Weak evidence from PAR-CLIP, PMID 22012620 (9):
ETS1, PDE5A, PGK1, PHF6, PODXL, SMTN, SMU1, TNFRSF10B, ZNF791

Weak evidence from PAR-CLIP, PMID 22100165 (29):
RMND5A, EXOC2, CXXC4, SPAG11A, SAMD12, SOX3, OR2A4, EPM2AIP1, NAP1L6P, F2RL2, NR5A2, GMNC, KLRC4, CFAP97D1, TMEM47, LLPH, TIMM8B, GNA13, CRPPA, TRIP13, POFUT3, SUB1, ATOX1, BCL2L14, KCNB1,
NDRG1, SCML4, HHIP, PAIP1

Weak evidence from PAR-CLIP, PMID 22291592 (2):
- ZNF460 (zinc finger protein 460)
- PDIK1L (PDLIM1 interacting kinase 1 like)

Weak evidence from PAR-CLIP, PMID 23446348 (8):
BCL2L11 C9orf40 CDC5L E2F8 MRPL51 NUFIP2 RBM33 TACR3

Weak evidence from PAR-CLIP, PMID 23592263 (35):
P3H2, SLC38A1, PSME3, ZNF12, SGK1, MYLIP, ABHD5, CRTAP, RIMOC1, EIF1AX, TNRC6A, CD164, FOXK1, PPTC7, IGDCC4, CALM3, GRK5, ATXN7L3, ARL6IP1, VMA22, TSC22D2, HMGN1, PAX2, CANX, FOXN2,
NASP, MIDN, RAC1, PRDX5, ATP6V1B2, NCBP2, CCDC117, PMAIP1, ATXN7L3B, SUGT1

Weak evidence from PAR-CLIP, PMID 24398324 (3):
HNRNPF, STARD13, UBE2Z

Weak evidence from PAR-CLIP, PMID 26701625 (6):
CDKN1A, CELF1, PLAGL2, SRSF2, VPS26B, ZNF747

Weak evidence from PAR-CLIP, PMID 27292025 (11):
- AP5S1 (adaptor related protein complex 5 subunit sigma 1)
- TMEM154 (transmembrane protein 154)
- RBM48 (RNA binding motif protein 48)
- GSR (glutathione-disulfide reductase)
- ADAM22 (ADAM metallopeptidase domain 22)
- PPIA (peptidylprolyl isomerase A)
- ATP6V0E1 (ATPase H+ transporting V0 subunit e1)
- IL6R (interleukin 6 receptor)
- ZNF512B (zinc finger protein 512B)
- DNAJB9 (DnaJ heat shock protein family (Hsp40) member B9)
- OTUD4 (OTU deubiquitinase 4)
